Left side:
- L-cysteine [L-cysteine zwitterion]: CHEBI:35235; formula C3H7NO2S, charge 0; SMILES [NH3+][C@@H](CS)C(=O)[O-]
- O2 [dioxygen]: CHEBI:15379; formula O2, charge 0; SMILES O=O
- H2O [water]: CHEBI:15377; formula H2O, charge 0; SMILES O
Right side:
- 2-oxo-3-sulfanylpropanoate [3-mercaptopyruvate]: CHEBI:57678; formula C3H3O3S, charge -1; SMILES O=C([O-])C(=O)CS
- H2O2 [hydrogen peroxide]: CHEBI:16240; formula H2O2, charge 0; SMILES OO
- NH4(+) [ammonium]: CHEBI:28938; formula H4N, charge 1; SMILES [NH4+]
Reaction SMILES (left to right): [NH3+][C@@H](CS)C(=O)[O-].O=O.[H]O[H]>>O=C([O-])C(=O)CS.[H]OO[H].[H][N+]([H])([H])[H]
Status: approved, chemically balanced.

Enzymes curated in Swiss-Prot (1 proteins, 1 organisms):
- Bothrops jararacussu (Jararacussu): L-amino-acid oxidase BjussuLAAO-I (Q6TGQ9; experimental; PMID:22490662)

Literature: PMID:22490662

These participants make up RHEA:61256: L-cysteine + O2 + H2O = 2-oxo-3-sulfanylpropanoate + H2O2 + NH4(+)
Gene Ontology function: GO:0001716 L-amino-acid oxidase activity
Specific form of: an L-alpha-amino acid + O2 + H2O = a 2-oxocarboxylate + H2O2 + NH4(+) (RHEA:13781)
